MIR130A (microRNA 130a)
Signalling relations curated in SPIKE. Organism: Homo sapiens.

- Member of: mir-130 (family)
- Downstream: MIR130A inhibits (-) CSF1. activity assay [Sorrentino 2008, PMID 18823650] [Lewis 2003, PMID 14697198]
- Downstream: MIR130A inhibits (-) MEOX2 [Chen 2008, PMID 17957028]
- Downstream: MIR130A inhibits (-) HOXA5 [Chen 2008, PMID 17957028]